Organism: Saccharomyces cerevisiae S288C
Source: Gene Ontology annotations (SGD)

Repressed targets (1):
- S000218090: target of cyclin-dependent protein serine/threonine kinase inhibitor activity, mutant phenotype, during or as part of negative regulation of cyclin-dependent protein serine/threonine kinase activity, PMID 11460169; target of cyclin-dependent protein serine/threonine kinase inhibitor activity, direct assay, during or as part of negative regulation of cyclin-dependent protein serine/threonine kinase activity, PMID 8930895

Protein: CDC6
Regulator gene: S000003730, AAA family ATPase CDC6
